undecaprenyl phosphate-4-amino-4-formyl-L-arabinose (cpd15575) in ModelSEED biochemistry

formula C61H99NO8P, charge -1, mass 1005.0; SMILES CC(C)=CCC/C(C)=C/CC/C(C)=C/CC/C(C)=C/CC/C(C)=C/CC/C(C)=C/CC/C(C)=C/CC/C(C)=C/CC/C(C)=C/CC/C(C)=C/CC/C(C)=C/COP(=O)([O-])O[C@@H]1OCC(N)(C=O)[C@H](O)[C@H]1O; InChIKey YYVYMEXYAGAGTM-MOVGJWTDSA-M

MetaCyc CPD0-2153; BiGG uLa4fn

Formed in:
- Undecaprenylphosphate + uridine 5''-diphospho- <=> UDP + undecaprenyl phosphate-4-amino-4-formyl-L-arabinose (rxn09364)
- Undecaprenylphosphate + uridine 5''-diphospho-one <=> UDP + H+ + undecaprenyl phosphate-4-amino-4-formyl-L-arabinose (rxn10382)
Consumed in:
- H2O + undecaprenyl phosphate-4-amino-4-formyl-L-arabinose <=> Formate + undecaprenyl phosphate-4-amino-4-deoxy-L-arabinose (rxn09363)